Eya4: innate immunity interactions
Curated in InnateDB. Organism: Mus musculus.

- Eya4 interacts with Mavs (physical association). anti tag coimmunoprecipitation, kidney cell line, PMID 19561593
- Eya4 interacts with Nlrx1 (physical association). anti tag coimmunoprecipitation, kidney cell line, PMID 19561593
- Tmem173 interacts with Eya4 (physical association). anti tag coimmunoprecipitation, kidney cell line, PMID 19561593